Deregulation of the canonical PI3K signalling pathway during CRC treatment
Regulation of signal transduction pathways in colorectal cancer: implications for therapeutic resistance. Yeelon Yeoh, et al. PeerJ. 2021;9:e12338. PMC8544255, F2

Region highlighted yellow represents substrates for PKB/AKT that regulate biological processes in CRC cells treated with drug therapy.

Possible Homo sapiens genes, matched automatically to the figure's text: KRAS, EGFR, EIF4E, RPS6, GAR1, GAB2, PTEN, PDK1, MDM2, MIR4699, BAD, JAK1
